Organisms with evidence: Escherichia coli str. K-12 substr. MG1655, Mycobacterium tuberculosis H37Rv, Arabidopsis thaliana, Homo sapiens, Enterococcus faecalis, Aerococcus viridans
Source: MetaCyc

Steps:
1. an acetoacetyl-[acp] + NADPH + H+ => a (3R)-3-hydroxybutanoyl-[acp] + NADP+ (EC 1.1.1.100)
   enzyme: acetoacetyl-[acp] reductase [Escherichia coli], encoded by fabG (b1093); inhibited by trans-5-O-caffeoyl-D-quinate, Ca2+, Mg2+, (-)-epigallocatechin-3-O-gallate; located in cytosol
   enzyme: acetoacyl-[acp] reductase [Mycobacterium tuberculosis], encoded by fas (P95029)
   enzyme: acetoacetyl-[acyl-carrier-protein]:NADPH+ oxidoreductase [Arabidopsis thaliana], encoded by AT1G24360 (At1g24360); located in chloroplast stroma
   enzyme: acetoacetyl-[acyl-carrier protein] reductase [Homo sapiens], encoded by CBR4 (Q8N4T8) + HSD17B8 (Q92506); located in mitochondrial lumen, mitochondrion
2. a (3R)-3-hydroxybutanoyl-[acp] => H2O + a (2E)-but-2-enoyl-[acp] (EC 4.2.1.59)
   enzyme: (3R)-3-hydroxybutanoyl-[acyl-carrier protein] dehydratase [Escherichia coli], encoded by fabZ (b0180); located in cytosol
   enzyme: (3R)-3-hydroxybutanoyl-[acp] dehydratase [Homo sapiens], encoded by HTD2 (P86397); located in mitochondrion, nucleolus
   enzyme: (R)-3-hydroxybutanoyl-[acyl-carrier protein] hydro-lyase [Mycobacterium tuberculosis], encoded by fas (P95029)
3. a (2E)-but-2-enoyl-[acp] + NADPH + H+ => a butanoyl-[acp] + NADP+ (EC 1.3.1.104, 1.3.1.10, 1.3.1.39)
   enzyme: (2E)-but-2-enoyl-[acp] reductase [Homo sapiens], encoded by MECR (CGI-63); located in mitochondrion, cytoplasm, nucleus
4. a butanoyl-[acp] + malonyl-CoA + H+ => a 3-oxohexanoyl-[acp] + CO2 + coenzyme A (EC 2.3.1.41)
   enzyme: 3-oxohexanoyl-[acyl-carrier-protein] synthase [Homo sapiens], encoded by OXSM (Q9NWU1); located in cytosol, mitochondrion
5. a 3-oxohexanoyl-[acp] + NADPH + H+ => a (3R)-3-hydroxyhexanoyl-[acp] + NADP+ (EC 1.1.1.100)
   enzyme: 3-oxotehexanoyl-[acyl-carrier protein] reductase [Homo sapiens], encoded by CBR4 (Q8N4T8) + HSD17B8 (Q92506); located in mitochondrial lumen, mitochondrion
   enzyme: (R)-3-hydroxyhexanoyl-[acp] reductase [Mycobacterium tuberculosis], encoded by fas (P95029)
   enzyme: (R)-3-hydroxyhexanoyl-[acyl-carrier-protein]:NADP+ oxidoreductase [Arabidopsis thaliana], encoded by AT1G24360 (At1g24360); located in chloroplast stroma
6. a (3R)-3-hydroxyhexanoyl-[acp] => a (2E)-hex-2-enoyl-[acp] + H2O (EC 4.2.1.59)
   enzyme: (3R)-3-hydroxyhexanoyl-[acp] dehydratase [Homo sapiens], encoded by HTD2 (P86397); located in mitochondrion, nucleolus
   enzyme: (R)3-hydroxyhexanoyl-[acp]-[acyl-carrier protein]hydro-lyase (trans-hex-2-enoyl-[acyl-carrier-protein]-forming), gene not recorded (protein 3-hydroxyacyl-ACP dehydrase monomer)
   enzyme: (3R)-3-hydroxyhexanoyl-[acyl-carrier protein] dehydratase [Escherichia coli], encoded by fabZ (b0180); located in cytosol
   enzyme: (R)-3-hydroxyhexanoyl-[acp] dehydratase [Mycobacterium tuberculosis], encoded by fas (P95029)
7. a (2E)-hex-2-enoyl-[acp] + NADPH + H+ => a hexanoyl-[acp] + NADP+ (EC 1.3.1.104, 1.3.1.10, 1.3.1.39)
   enzyme: (2E)-hex-2-enoyl-[acp] reductase [Homo sapiens], encoded by MECR (CGI-63); located in mitochondrion, cytoplasm, nucleus
8. a hexanoyl-[acp] + malonyl-CoA + H+ => a 3-oxooctanoyl-[acp] + CO2 + coenzyme A (EC 2.3.1.41)
   enzyme: 3-oxooctanoyl-[acyl-carrier-protein] synthase [Homo sapiens], encoded by OXSM (Q9NWU1); located in cytosol, mitochondrion
9. a 3-oxooctanoyl-[acp] + NADPH + H+ => a (3R)-3-hydroxyoctanoyl-[acp] + NADP+ (EC 1.1.1.100)
   enzyme: (R)-3-hydroxyoctanoyl-[acp] reductase [Mycobacterium tuberculosis], encoded by fas (P95029)
   enzyme: (R)-3-hydroxyoctanoyl-[acyl-carrier-protein]:NADP+ oxidoreductase [Arabidopsis thaliana], encoded by AT1G24360 (At1g24360); located in chloroplast stroma
   enzyme: 3-oxooctanoyl-[acyl-carrier protein] reductase [Homo sapiens], encoded by CBR4 (Q8N4T8) + HSD17B8 (Q92506); located in mitochondrial lumen, mitochondrion
10. a (3R)-3-hydroxyoctanoyl-[acp] => a (2E)-oct-2-enoyl-[acp] + H2O (EC 4.2.1.59)
   enzyme: (3R)-3-hydroxyoctanoyl-[acyl-carrier protein] dehydratase [Escherichia coli], encoded by fabZ (b0180); located in cytosol
   enzyme: (3R)-3-hydroxyoctanoyl-[acp] dehydratase [Homo sapiens], encoded by HTD2 (P86397); located in mitochondrion, nucleolus
   enzyme: 3-hydroxyoctanoyl-[acp] dehydratase [Mycobacterium tuberculosis], encoded by fas (P95029)
   enzyme: (R)3-hydroxyoctanoyl-[acp]-[acyl-carrier protein]hydro-lyase (trans-oct-2-enoyl-[acyl-carrier-protein]-forming), gene not recorded (protein 3-hydroxyacyl-ACP dehydrase monomer)
11. a (2E)-oct-2-enoyl-[acp] + NADPH + H+ => an octanoyl-[acp] + NADP+ (EC 1.3.1.104, 1.3.1.10, 1.3.1.39)
   enzyme: (2E)-oct-2-enoyl-[acp] reductase [Homo sapiens], encoded by MECR (CGI-63); located in mitochondrion, cytoplasm, nucleus
12. an octanoyl-[acp] + malonyl-CoA + H+ => a 3-oxodecanoyl-[acp] + CO2 + coenzyme A (EC 2.3.1.41)
   enzyme: 3-oxodecanoyl-[acyl-carrier-protein] synthase [Homo sapiens], encoded by OXSM (Q9NWU1); located in cytosol, mitochondrion
13. a 3-oxodecanoyl-[acp] + NADPH + H+ => a (3R)-3-hydroxydecanoyl-[acp] + NADP+ (EC 1.1.1.100)
   enzyme: 3-oxodecanoyl-[acyl-carrier protein] reductase [Homo sapiens], encoded by CBR4 (Q8N4T8) + HSD17B8 (Q92506); located in mitochondrial lumen, mitochondrion
   enzyme: (R)-3-hydroxydecanoyl-[acp] reductase [Mycobacterium tuberculosis], encoded by fas (P95029)
   enzyme: (R)-3-hydroxydecanoyl-[acyl-carrier-protein]:NADP+ oxidoreductase [Arabidopsis thaliana], encoded by AT1G24360 (At1g24360); located in chloroplast stroma
14. a (3R)-3-hydroxydecanoyl-[acp] => a (2E)-dec-2-enoyl-[acp] + H2O (EC 4.2.1.59)
   enzyme: (R)-3-hydroxydecanoyl-[acp] dehydratase [Mycobacterium tuberculosis], encoded by fas (P95029)
   enzyme: (3R)-3-hydroxydecanoyl-[acyl-carrier protein] dehydratase [Escherichia coli], encoded by fabZ (b0180); located in cytosol
   enzyme: 3-hydroxydecanoyl-[acp] dehydrase [Escherichia coli], encoded by fabA (b0954); located in cytosol
   enzyme: (3R)-3-hydroxydecanoyl-[acp] dehydratase [Homo sapiens], encoded by HTD2 (P86397); located in mitochondrion, nucleolus
   enzyme: (3R)-3-hydroxydecanoyl-[acp] dehydratase [Enterococcus faecalis], encoded by fabN (EF_0284)
15. a (2E)-dec-2-enoyl-[acp] + NADPH + H+ => a decanoyl-[acp] + NADP+ (EC 1.3.1.104, 1.3.1.10, 1.3.1.39)
   enzyme: (2E)-dec-2-enoyl-[acp] reductase [Homo sapiens], encoded by MECR (CGI-63); located in mitochondrion, cytoplasm, nucleus
16. a decanoyl-[acp] + malonyl-CoA + H+ => a 3-oxododecanoyl-[acp] + CO2 + coenzyme A (EC 2.3.1.41)
   enzyme: 3-oxododecanoyl-[acyl-carrier-protein] synthase [Homo sapiens], encoded by OXSM (Q9NWU1); located in cytosol, mitochondrion
17. a 3-oxododecanoyl-[acp] + NADPH + H+ => a (3R)-3-hydroxydodecanoyl-[acp] + NADP+ (EC 1.1.1.100)
   enzyme: (R)-3-hydroxydodecanoyl-[acp] reductase [Mycobacterium tuberculosis], encoded by fas (P95029)
   enzyme: (R)-3-hydroxydodecanoyl-[acyl-carrier-protein]:NADP+ oxidoreductase [Arabidopsis thaliana], encoded by AT1G24360 (At1g24360); located in chloroplast stroma
   enzyme: 3-oxododecanoyl-[acyl-carrier protein] reductase [Homo sapiens], encoded by CBR4 (Q8N4T8) + HSD17B8 (Q92506); located in mitochondrial lumen, mitochondrion
18. a (3R)-3-hydroxydodecanoyl-[acp] => a (2E)-dodec-2-enoyl-[acp] + H2O (EC 4.2.1.59)
   enzyme: (R)-3-hydroxydodecanoyl-[acp] dehydratase [Mycobacterium tuberculosis], encoded by fas (P95029)
   enzyme: (3R)-3-hydroxydodecanoyl-[acyl-carrier protein] dehydratase [Escherichia coli], encoded by fabZ (b0180); located in cytosol
   enzyme: (3R)-3-hydroxydodecanoyl dehydratase [Aerococcus viridans], encoded by fabQ (D4YGY2)
   enzyme: (3R)-3-hydroxydodecanoyl-[acp] dehydratase [Homo sapiens], encoded by HTD2 (P86397); located in mitochondrion, nucleolus
   enzyme: (R)3-hydroxydodecanoyl-[acp]-[acyl-carrier protein]hydro-lyase (trans-dodeca-2-enoyl-[acyl-carrier-protein]-forming), gene not recorded (protein 3-hydroxyacyl-ACP dehydrase monomer)
19. a (2E)-dodec-2-enoyl-[acp] + NADPH + H+ => a dodecanoyl-[acp] + NADP+ (EC 1.3.1.104, 1.3.1.10, 1.3.1.39)
   enzyme: (2E)-dodec-2-enoyl-[acp] reductase [Homo sapiens], encoded by MECR (CGI-63); located in mitochondrion, cytoplasm, nucleus
20. a dodecanoyl-[acp] + malonyl-CoA + H+ => a 3-oxotetradecanoyl-[acp] + CO2 + coenzyme A (EC 2.3.1.41)
   enzyme: 3-oxotetradecanoyl-[acyl-carrier-protein] synthase [Homo sapiens], encoded by OXSM (Q9NWU1); located in cytosol, mitochondrion
21. a 3-oxotetradecanoyl-[acp] + NADPH + H+ => a (3R)-3-hydroxytetradecanoyl-[acp] + NADP+ (EC 1.1.1.100)
   enzyme: (R)-3-hydroxymyristoyl-[acp] reductase [Mycobacterium tuberculosis], encoded by fas (P95029)
   enzyme: (R)-3-hydroxymyristoyl-[acyl-carrier-protein]:NADP+ oxidoreductase [Arabidopsis thaliana], encoded by AT1G24360 (At1g24360); located in chloroplast stroma
   enzyme: 3-oxotetradecanoyl-[acyl-carrier protein] reductase [Homo sapiens], encoded by CBR4 (Q8N4T8) + HSD17B8 (Q92506); located in mitochondrial lumen, mitochondrion
22. a (3R)-3-hydroxytetradecanoyl-[acp] => a (2E)-tetradec-2-enoyl-[acp] + H2O (EC 4.2.1.59)
   enzyme: (R)3-hydroxymyristoyl-[acp]-[acyl-carrier protein]hydro-lyase (trans-tetradeca-2-enoyl-[acyl-carrier-protein]-forming), gene not recorded (protein 3-hydroxyacyl-ACP dehydrase monomer)
   enzyme: (3R)-3-hydroxytetradecanoyl-[acp] dehydratase [Homo sapiens], encoded by HTD2 (P86397); located in mitochondrion, nucleolus
   enzyme: (R)-3-hydroxymyristoyl-[acp] dehydratase [Mycobacterium tuberculosis], encoded by fas (P95029)
   enzyme: (3R)-3-hydroxymyristoyl-[acyl-carrier protein] dehydratase [Escherichia coli], encoded by fabZ (b0180); located in cytosol
23. a (2E)-tetradec-2-enoyl-[acp] + NADPH + H+ => a myristoyl-[acp] + NADP+ (EC 1.3.1.104, 1.3.1.10, 1.3.1.39)
   enzyme: (2E)-tetradec-2-enoyl-[acp] reductase [Homo sapiens], encoded by MECR (CGI-63); located in mitochondrion, cytoplasm, nucleus
24. a myristoyl-[acp] + H2O => a soluble [acyl-carrier protein] + myristate + H+ (EC 3.1.2.14)
   enzyme: myristoyl-ACP hydrolase activity, gene not recorded
25. a dodecanoyl-[acp] + H2O => a soluble [acyl-carrier protein] + laurate + H+ (EC 3.1.2.21)
   enzyme: acyl-[acp] thioesterase (fatty acyl-[acyl-carrier-protein] hydrolase FatB), gene not recorded
   follows step 19

Genes (12): fabG, fas, AT1G24360, CBR4, HSD17B8, fabZ, HTD2, MECR, OXSM, fabA, fabN, fabQ

Pathway name: tetradecanoate biosynthesis (mitochondria)

Identifier: PWY66-430
Synonyms: myristic acid biosynthesis (mitochondria); myristate biosynthesis (mitochondria); fatty acid biosynthesis (type II fatty acid synthase); fatty acid biosynthesis (mitochondria)
Pathway class: Fatty Acid Biosynthesis
Linked pathways: an octanoyl-[acp] -> lipoate biosynthesis and incorporation I
Expected taxonomic range: Eukaryota
